GM2A, GM2 ganglioside activator (Homo sapiens)
==============================================

Lipid-related gene in the LIPID MAPS Proteome Database (LMP000886). Gene ID 2760. UniProt P17900.

Synonyms: GM2-AP; SAP-3
Map Location: 5q33.1
Summary: This gene encodes a small glycolipid transport protein which acts as a substrate specific co-factor for the lysosomal enzyme beta-hexosaminidase A. Beta-hexosaminidase A, together with GM2 ganglioside activator, catalyzes the degradation of the ganglioside GM2, and other molecules containing terminal N-acetyl hexosamines. Mutations in this gene result in GM2-gangliosidosis type AB or the AB variant of Tay-Sachs disease. Alternative splicing results in multiple transcript variants. [provided by RefSeq, Nov 2009]
Disease: GM2-gangliosidosis AB (GM2GAB) [MIM
Function: The large binding pocket can accommodate several single chain phospholipids and fatty acids, GM2A also exhibits some calcium-independent phospholipase activity (By similarity). Binds gangliosides and stimulates ganglioside GM2 degradation. It stimulates only the breakdown of ganglioside GM2 and glycolipid GA2 by beta-hexosaminidase A. It extracts single GM2 molecules from membranes and presents them in soluble form to beta- hexosaminidase A for cleavage of N-acetyl-D-galactosamine and conversion to GM3.
Ptm: The serines in positions 32 and 33 are absent in 80% of the sequenced protein.
Subcellular Location: Lysosome.
KEGG pathways: Lysosome
Reactome pathways: Glycosphingolipid metabolism; Sphingolipid metabolism
GO function: beta-N-acetylhexosaminidase activity (IEA); lipid transporter activity (IEA); phospholipase activator activity (IEA)
GO process: ganglioside catabolic process (IEA); glycosphingolipid metabolic process (TAS); learning or memory (IEA); lipid storage (IEA); neuromuscular process controlling balance (IEA); oligosaccharide catabolic process (IEA); positive regulation of hydrolase activity (IEA); small molecule metabolic process (TAS); sphingolipid metabolic process (TAS)
GO component: apical cortex (IEA); cytoplasmic side of plasma membrane (IEA); extracellular vesicular exosome (IDA); lysosomal lumen (TAS); mitochondrion (IEA)
Domains: Ganglioside GM2 activator; MD-2-related lipid-recognition domain